Pathway figure: Design of CRISPRi-assisted metabolic engineering of S
Paper: CRISPRi-assisted metabolic engineering of cyanobacteria for photosynthetic hyaluronic acid from CO2. Jigyeong Son, et al. J Biol Eng. 2025;19(NA). PMC11951839, F3
Candidate Homo sapiens genes, from OCR of the figure and alias matching: PFKL, PFKM, PFKP, PAM, MYCBP2, TRC-GCA24-1, PSEN1, TAS2R62P, PSEN2, TFF1, TAS2R64P

Caption: Design of CRISPRi-assisted metabolic engineering of S. elongatusstrains for photosynthetic HA production (a) A scheme of the metabolic pathway for HA production in engineered S. elongatus strain. Heterologous gene was introduced for overexpression of metabolic enzymes (GlmS, GlmM, GlmU, HasA, HasB, and HasC; shown in blue). The CRISPRi (or dCas12a-mediated system) was used to repress the target gene. The target gene (nagB, zwf, glgC, and pfk) was selected for gene repression (shown in red). (b) A programmable dCas12a-mediated gene repression for S. elongatus PCC 7942. A protospacer was selected to interfere the activity of RNA polymerase (RNAP). The protospacer sequences for the targets were shown in Table S3. (c) A scheme of the CRISPRi module with target crRNAs. A CRISPRi module, comprising inducible dCas12a and crRNA expression, was integrated into neutral site III (NSIII). DR; direct repeat, PS; protospacer. (Table 1)
